Regulatory module: Module M29: glycerol metabolic process
Species: Streptomyces coelicolor A3(2)
Database: Abasy Atlas
Enriched processes: glycerol metabolic process (GO:0006071, q = 2.1e-04); glycerol-3-phosphate metabolic process (GO:0006072, q = 1.1e-03)
Method: natural decomposition of the regulatory network into locally independent modules

Genes:
- SCO1661: glycerol-3-phosphate dehydrogenase
- SCO1662: hypothetical protein
- glpF: glycerol uptake facilitator protein
- glpK2: glycerol kinase
- gylR: glycerol operon regulatory protein
